A KEGG ortholog group

Pathways
cGMP-PKG signaling pathway (map04022)
Vascular smooth muscle contraction (map04270)

The ortholog described above: inositol 1,4,5-triphosphate receptor-associated 1
KEGG ortholog K12337
Symbol: MRVI1, IRAG1

Genes in model organisms
Homo sapiens (human): IRAG1
Mus musculus (house mouse): Irag1
Rattus norvegicus (rat): Irag1

References
Fritsch RM et al. InsP3R-associated cGMP kinase substrate (IRAG) is essential for nitric oxide-induced inhibition of calcium signaling in human colonic smooth muscle. J Biol Chem 279:12551-9 (2004) doi:10.1074/jbc.M313365200
